2-Methyl-butanoyl-CoA + Acceptor = 2-Methylbut-2-enoyl-CoA + Reduced acceptor ( Valine,Leucine and Isoleucine degradation )
Source: INOH, through Pathway Commons. Organism: Homo sapiens.
Pathway Commons derived these pairs by rule from the database's reactions. Any PMIDs belong to those reactions, and may not test the pair. Where INOH names a whole class, such as kinases, every member is listed, tested or not.

Network:
Each of acceptor, 2-methylbutanoyl-CoA, 2-methylcrotonoyl-CoA, hydrogen donor is consumed under control of ACAD11, ACADM, ACADS.
acceptor is used to produce 2-methylcrotonoyl-CoA; hydrogen donor [PMID 423207, 1976062, 8301571, 14004224, 14257634, 15734728].
2-methylbutanoyl-CoA is used to produce 2-methylcrotonoyl-CoA, hydrogen donor.
2-methylcrotonoyl-CoA is used to produce 2-methylbutanoyl-CoA, acceptor.
hydrogen donor is used to produce acceptor [PMID 3107223, 3931955, 6406469, 9378846, 10027795, 11050152 and 4 more]; 2-methylbutanoyl-CoA.
Each of ACAD11, ACADM, ACADS controls production of 2-methylbutanoyl-CoA, 2-methylcrotonoyl-CoA, acceptor, hydrogen donor.
acceptor reacts with 2-methylbutanoyl-CoA.
2-methylcrotonoyl-CoA reacts with hydrogen donor.

Genes (3): ACAD11, ACADM, ACADS
Small molecules (4): 2-methylbutanoyl-CoA; 2-methylcrotonoyl-CoA; acceptor; hydrogen donor